C20818 (cpd31375) in ModelSEED biochemistry

formula C10H16N2O3S, charge 0, mass 244.0882; SMILES CC1C(=O)N2C1CC(SCC[NH3+])C2C(=O)[O-]; InChIKey RFDLXEYGELAYRI-UHFFFAOYSA-N

Synonyms: Carbapenem biosynthesis intermediate 2

KEGG C20818

Formed in:
- S-Adenosyl-L-methionine + C20817 => S-Adenosyl-homocysteine + H+ + C20818 (rxn40468)
Consumed in:
- S-Adenosyl-L-methionine + C20818 <=> S-Adenosyl-homocysteine + H+ + C20819 (rxn40469)
- C20818 => 2 H+ + C20822 (rxn40483)